Kinase inhibitors in CLL
The B-cell receptor signaling pathway as a therapeutic target in CLL. Jennifer A. Woyach, et al. Blood. 2012 Aug 9;120(6):1175-1184. PMC3418714, F3

Kinase inhibitors in CLL. (A) Chemical structures of signal kinase inhibitors. (B) Kinase inhibitors and the BCR pathway.

Automatic matches of the figure's words to Homo sapiens gene names (unchecked): BCR, BTK, LYN, SYK, BLNK
